KLHL10 (kelch like family member 10)
Homo sapiens, UbiBrowser, known E3 ligase substrates

E3 family: BTB_3

Substrates (1):
- CCNB1 (cyclin B1): PMID 22199232
